Equation: (6R)-L-erythro-5,6,7,8-tetrahydrobiopterin + NADP(+) = (6R)-L-erythro-6,7-dihydrobiopterin + NADPH + H(+)
Left side:
- (6R)-L-erythro-5,6,7,8-tetrahydrobiopterin [sapropterin]: CHEBI:59560; formula C9H15N5O3, charge 0; SMILES C[C@H](O)[C@H](O)[C@H]1CNc2nc(N)[nH]c(=O)c2N1
- NADP(+) [NADP(3−)]: CHEBI:58349; formula C21H25N7O17P3, charge -3; SMILES NC(=O)c1ccc[n+]([C@@H]2O[C@H](COP(=O)([O-])OP(=O)([O-])OC[C@H]3O[C@@H](n4cnc5c(N)ncnc54)[C@H](OP(=O)([O-])[O-])[C@@H]3O)[C@@H](O)[C@H]2O)c1
Right side:
- (6R)-L-erythro-6,7-dihydrobiopterin: CHEBI:43120; formula C9H13N5O3, charge 0; SMILES C[C@H](O)[C@H](O)[C@H]1CNC2=NC(N)=NC(=O)C2=N1
- NADPH [NADPH(4−)]: CHEBI:57783; formula C21H26N7O17P3, charge -4; SMILES NC(=O)C1=CN([C@@H]2O[C@H](COP(=O)([O-])OP(=O)([O-])OC[C@H]3O[C@@H](n4cnc5c(N)ncnc54)[C@H](OP(=O)([O-])[O-])[C@@H]3O)[C@@H](O)[C@H]2O)C=CC1
- H(+) [hydron]: CHEBI:15378; formula H, charge 1; SMILES [H+]
Reaction SMILES (left to right): [H][C@]1([C@@H](O)[C@H](C)O)CNC2=C(N1)C(=O)N/C(N)=N\2.NC(=O)C1=CC=C[N+]([C@@H]2O[C@H](COP(=O)([O-])OP(=O)([O-])OC[C@H]3O[C@@H](N4C=NC5=C4N=CN=C5N)[C@H](OP(=O)([O-])[O-])[C@@H]3O)[C@@H](O)[C@H]2O)=C1>>C[C@H](O)[C@H](O)[C@H]1CNC2=NC(N)=NC(=O)C2=N1.NC(=O)C1=CN([C@@H]2O[C@H](COP(=O)([O-])OP(=O)([O-])OC[C@H]3O[C@@H](N4C=NC5=C4N=CN=C5N)[C@H](OP(=O)([O-])[O-])[C@@H]3O)[C@@H](O)[C@H]2O)C=CC1.[H+]
Status: approved, chemically balanced.
Specific form of: 5,6,7,8-tetrahydropteridine + NADP(+) = 6,7-dihydropteridine + NADPH + H(+) (RHEA:17865)

Literature: PMID:4402916, PMID:191436, PMID:16875

Enzyme classification: EC 1.5.1.34, 6,7-dihydropteridine reductase
Gene Ontology function: GO:0004155 6,7-dihydropteridine reductase activity
Cross-references: MetaCyc RXN-14245; KEGG R01794
Rhea entry RHEA:32247.
